DNA-Adenines (cpd26887) in ModelSEED biochemistry

formula C10H11N5O9P2R2, charge -2; SMILES *OP(=O)([O-])OC[C@H]1O[C@@H](n2cnc3c(N)ncnc32)C[C@@H]1OP(=O)([O-])O*

Synonyms: DNA with A-GO mismatch; DNA with adenine:7,8-dihydro-8-oxoguanine mismatch; DNA-With-GO-A-Mismatch; a DNA adenine; an adenine in DNA

MetaCyc DNA-Adenines, DNA-With-GO-A-Mismatch

Formed in:
- DNA-46-Diamino-5-Formamidopyrimidine <=> H2O + DNA-Adenines (rxn20635, EC 4.3.2.4)
- O2 + 2-Oxoglutarate + an-Nsup1sup-methyladenine-in-DNA <=> CO2 + Succinate + Formaldehyde + H+ + DNA-Adenines (rxn42435)
- H2O + O2 + 2-Oxoglutarate + 1iNisup6sup-ethenoadenine-in-DNA <=> CO2 + Succinate + Glyoxal + DNA-Adenines (rxn42817)
- O2 + 2-Oxoglutarate + DNA-6-Methyl-Amino-Purines <=> CO2 + Succinate + Formaldehyde + DNA-Adenines (rxn47346, EC 1.14.11.51)
- O2 + 2-Oxoglutarate + an-iNisup1sup-ethyladenine-in-DNA <=> CO2 + Succinate + H+ + Acetaldehyde + DNA-Adenines (rxn47584)
- dATP + DNA-containing-a-Apyrimidinic-Sites <=> Deoxyribose triphosphate + DNA-Adenines (rxn57085)
Consumed in:
- S-Adenosyl-L-methionine + DNA-Adenines <=> S-Adenosyl-homocysteine + H+ + DNA-6-Methyl-Amino-Purines (rxn17434, EC 2.1.1.72)
- H2O + DNA-Adenines <=> Adenine + DNA-containing-a-Apyrimidinic-Sites (rxn46657, EC 3.2.2.31)
- H2O + DNA-Adenines <=> Adenine + DNA-containing-abasic-Sites (rxn59420)